Organism: Mus musculus

Ligands in cell-cell communication lists:
1. Gdnf (Glial cell line-derived neurotrophic factor): listed by NicheNet v1; predicted
2. Hmgb1 (High mobility group protein B1): listed by NicheNet v1; predicted

Receptor: Agtrap
Protein name: Type-1 angiotensin II receptor-associated protein